Coenzyme A biosynthesis in Brucella canis (strain ATCC 23365 / NCTC 10854 / RM-666)

Class: Cofactor biosynthesis

Sub-pathway: CoA from (R)-pantothenate
Step 1 of 5: Pantothenate kinase, gene coaA (BCAN_A2133), UniProt A9M9S1, EC 2.7.1.33
  (R)-pantothenate + ATP = (R)-4'-phosphopantothenate + ADP + H(+) [RHEA:16373]
  Location: Cytoplasm
  Evidence for the pathway: by sequence model
Step 4 of 5: Phosphopantetheine adenylyltransferase, gene coaD (BCAN_A1113), UniProt A9M5A7, EC 2.7.7.3
  (R)-4'-phosphopantetheine + ATP + H(+) = 3'-dephospho-CoA + diphosphate [RHEA:19801]
  Cofactors: Mg(2+)
  Location: Cytoplasm
  Evidence for the pathway: by sequence model
